Ammonia
Oncorhynchus mykiss, Comparative Toxicogenomics Database, MeSH D000641

Ammonia results in decreased expression of mRNA:
- CA2 (PMID 19252005)
- RHAG (PMID 18840656)

Interactions in context:
- [Ammonia co-treated with Hydrocortisone] results in decreased expression of CA2 mRNA (PMID 19252005)
- [Ammonia co-treated with Hydrocortisone] results in increased expression of RHBG mRNA (PMID 19252005)
- [Ammonia co-treated with Hydrocortisone] results in increased expression of RHCGA mRNA (PMID 19252005)
- RHCGA protein affects the transport of Ammonia (PMID 19252005)
- [Ammonia co-treated with Hydrocortisone] results in increased expression of SLC9A2 mRNA (PMID 19252005)
